MNXR183040: reaction in the MetaNetX namespace

Reaction: UDP (MNXM1102128) + nLc5Cer (MNXM64809) = a beta-D-Gal-(1->3)-beta-D-GlcNAc-(1->3)-beta-D-Gal-(1->4)-beta-D-Glc-(1<->1')-Cer(d18:1(4E)) (MNXM1103929) + UDP-alpha-D-galactose (MNXM1104754)
Not balanced or not checked.
Compounds:
- UDP (MNXM1102128; chebi:58223), C9H11N2O12P2, charge -3, SMILES O=C1C=CN([C@@H]2O[C@H](COP(=O)([O-])OP(=O)([O-])[O-])[C@@H](O)[C@H]2O)C(=O)N1
- nLc5Cer (MNXM64809; hmdb:HMDB0062506), C52H92N2O28, charge 0, SMILES CCCCCCCCCCCCCC=C[C@@H](O)[C@H](CO[C@@H]1O[C@H](CO)[C@@H](O[C@@H]2O[C@H](CO)[C@H](O)[C@H](O[C@@H]3O[C@H](CO)[C@@H](O[C@@H]4O[C@H](CO)[C@H](O)[C@H](O[C@H]5O[C@H](CO)[C@H](O)[C@H](O)[C@H]5O)[C@H]4O)[C@H](O)[C@H]3N=C(C)O)[C@H]2O)[C@H](O)[C@H]1O)N=C(C)O
- a beta-D-Gal-(1->3)-beta-D-GlcNAc-(1->3)-beta-D-Gal-(1->4)-beta-D-Glc-(1<->1')-Cer(d18:1(4E)) (MNXM1103929; chebi:17292), C45H79N2O23*, charge 0, SMILES [*]C(=O)N[C@@H](CO[C@@H]1O[C@H](CO)[C@@H](O[C@@H]2O[C@H](CO)[C@H](O)[C@H](O[C@@H]3O[C@H](CO)[C@@H](O)[C@H](O[C@@H]4O[C@H](CO)[C@H](O)[C@H](O)[C@H]4O)[C@H]3NC(C)=O)[C@H]2O)[C@H](O)[C@H]1O)[C@H](O)/C=C/CCCCCCCCCCCCC
- UDP-alpha-D-galactose (MNXM1104754; chebi:66914), C15H22N2O17P2, charge -2, SMILES O=C1C=CN([C@@H]2O[C@H](COP(=O)([O-])OP(=O)([O-])O[C@H]3O[C@H](CO)[C@H](O)[C@H](O)[C@H]3O)[C@@H](O)[C@H]2O)C(=O)N1

The same reaction in each source database:
- ModelSEED rxn39571: UDP-galactose + Lc4Cer = UDP + nLc5Cer
